Complex: SAGA complex
Organism: Drosophila melanogaster
Complex Portal accession: CPX-2644
Also called: SPT-ADA-GCN5 acetyltransferase complex

A histone acetyltransferase transcriptional co-activator complex that preferably acetylates histone H3 and possibly H4. Acetyl-CoA-dependent and appears to require the presence of ATP-dependent chromatin remodeling factors to enable its coactivator activity. Also has histone H2A and H2B deubiquitinase activity which counteracts heterochromatin silencing.

Gene Ontology: SAGA complex (GO:0000124); histone acetyltransferase activity (GO:0004402); cysteine-type deubiquitinase activity (GO:0004843); transcription coactivator activity (GO:0003713); positive regulation of transcription, DNA-templated (GO:0045893)

Components:
1. Ada3 (UniProt M9PHZ1)
2. Taf12 (Transcription initiation factor TFIID subunit 12, UniProt P49905)
3. Taf9 (Transcription initiation factor TFIID subunit 9, UniProt Q27272)
4. Nipped-A (Transcription-associated protein 1, UniProt Q8I8U7)
5. Ada2b (Transcriptional adapter 2b, UniProt Q8I8V0)
6. Ada1-1 (Transcriptional adapter 1-1, UniProt Q8IP99)
7. Ada1-2 (Transcriptional adapter 1-2, UniProt Q8IPA1)
8. wda (Protein will decrease acetylation, UniProt Q9VCN9)
9. Spt3 (SAGA complex subunit Spt3, UniProt Q9VGE2)
10. Sf3b5 (Splicing factor 3B subunit 5, UniProt Q9VHI4)
11. Saf6 (SAGA factor-like TAF6, UniProt Q9VPT4)
12. Atxn7 (Ataxin-7, UniProt Q9VQB6)
13. Gcn5 (UniProt Q9VTZ1)
14. Spt20 (SAGA complex subunit Spt20, UniProt Q9VU86)
15. not (Ubiquitin carboxyl-terminal hydrolase nonstop, UniProt Q9VVR1)
16. Sgf11 (SAGA-associated factor 11 homolog, UniProt Q9VVR6)
17. Spt7 (SAGA complex subunit Spt7, UniProt Q9VX12)
18. e(y)2 (Enhancer of yellow 2 transcription factor, UniProt Q9VYX1)
19. Sf3b3 (Splicing factor 3B subunit 3, UniProt Q9W0M7)
20. Sgf29 (SAGA-associated factor 29kDa, UniProt Q9W2I4)
21. Taf10b (Transcription initiation factor TFIID subunit 10b, UniProt Q9XZT7)

EC: 2.3.1.48, 3.4.19.12
Rhea reactions: RHEA:21992
Evidence: biological system reconstruction evidence based on inference from background scientific knowledge used in manual assertion (ECO:0005547)
References: PMID 33004486, PMID 21764853